Cadmium (part 21 of 30)
Mus musculus, Comparative Toxicogenomics Database, MeSH D002104

- [Cadmium Chloride results in increased abundance of Cadmium] which results in decreased expression of SKI mRNA (PMID 37325564)
- [Cadmium Chloride results in increased abundance of Cadmium] which results in increased expression of SKIC2 mRNA (PMID 37236586)
- [Cadmium Chloride results in increased abundance of Cadmium] which results in increased expression of SKIC8 mRNA (PMID 37236586)
- [Cadmium Chloride results in increased abundance of Cadmium] which results in decreased expression of SKIL mRNA (PMID 37236586)
- [Cadmium Chloride results in increased abundance of Cadmium] which results in decreased expression of SKIV2L mRNA (PMID 37325564)
- [Cadmium Chloride results in increased abundance of Cadmium] which results in increased expression of SLA mRNA (PMID 37236586)
- [Cadmium Chloride results in increased abundance of Cadmium] which results in decreased expression of SLAIN2 mRNA (PMID 37236586)
- [Cadmium Chloride results in increased abundance of Cadmium] which affects the expression of SLBP mRNA (PMID 28111341)
- [Cadmium Chloride results in increased abundance of Cadmium] which results in increased expression of SLC10A2 mRNA (PMID 37236586)
- [Cadmium Chloride results in increased abundance of Cadmium] which results in decreased expression of SLC11A2 mRNA (PMID 32645461, 37236586)
- [Cadmium Chloride results in increased abundance of Cadmium] which results in decreased expression of SLC11A2 protein (PMID 32645461)
- [Cadmium Chloride results in increased abundance of Cadmium] which results in increased expression of SLC11A2 mRNA (PMID 35212737)
- [Cadmium Chloride results in increased abundance of Cadmium] which results in decreased expression of SLC12A2 mRNA (PMID 37236586)
- [Cadmium Chloride results in increased abundance of Cadmium] which results in increased expression of SLC12A7 mRNA (PMID 28111341, 37236586)
- [Cadmium Chloride results in increased abundance of Cadmium] which results in increased expression of SLC13A4 mRNA (PMID 37236586)
- [Cadmium Chloride results in increased abundance of Cadmium] which results in increased expression of SLC13A5 mRNA (PMID 37236586)
- [Cadmium Chloride results in increased abundance of Cadmium] which results in decreased expression of SLC14A1 mRNA (PMID 37325564)
- [Cadmium Chloride results in increased abundance of Cadmium] which results in increased expression of SLC15A2 mRNA (PMID 37236586)
- [Cadmium Chloride results in increased abundance of Cadmium] which results in decreased expression of SLC16A10 mRNA (PMID 37236586)
- [Cadmium Chloride results in increased abundance of Cadmium] which results in increased expression of SLC16A11 mRNA (PMID 37236586)
- [Cadmium Chloride results in increased abundance of Cadmium] which results in increased expression of SLC16A12 mRNA (PMID 37236586)
- [Cadmium Chloride results in increased abundance of Cadmium] which results in increased expression of SLC16A2 mRNA (PMID 37236586)
- [Cadmium Chloride results in increased abundance of Cadmium] which results in increased expression of SLC16A4 mRNA (PMID 37236586)
- [Cadmium Chloride results in increased abundance of Cadmium] which results in decreased expression of SLC16A6 mRNA (PMID 37236586)
- [Cadmium Chloride results in increased abundance of Cadmium] which results in increased expression of SLC17A3 mRNA (PMID 37236586)
- [Tetradecanoylphorbol Acetate co-treated with [Cadmium Chloride results in increased abundance of Cadmium]] affects the expression of SLC17A3 mRNA (PMID 31904401)
- [Cadmium Chloride results in increased abundance of Cadmium] which results in decreased expression of SLC17A5 mRNA (PMID 37236586)
- [Cadmium Chloride results in increased abundance of Cadmium] which results in increased expression of SLC20A1 mRNA (PMID 37236586)
- [Cadmium Chloride results in increased abundance of Cadmium] which results in increased expression of SLC20A2 mRNA (PMID 37236586)
- [Cadmium Chloride results in increased abundance of Cadmium] which results in increased expression of SLC22A1 mRNA (PMID 37236586)
- [Cadmium Chloride results in increased abundance of Cadmium] which results in decreased expression of SLC22A17 mRNA (PMID 37325564)
- [Cadmium Chloride results in increased abundance of Cadmium] which results in increased expression of SLC22A18 mRNA (PMID 37236586)
- [Cadmium Chloride results in increased abundance of Cadmium] which results in increased expression of SLC22A26 mRNA (PMID 37236586)
- [Cadmium Chloride results in increased abundance of Cadmium] which results in decreased expression of SLC22A30 mRNA (PMID 37236586)
- [Cadmium Chloride results in increased abundance of Cadmium] which results in increased expression of SLC22A4 mRNA (PMID 37236586)
- [Cadmium Chloride results in increased abundance of Cadmium] which results in increased expression of SLC25A1 mRNA (PMID 37236586)
- [Cadmium Chloride results in increased abundance of Cadmium] which results in increased expression of SLC25A10 mRNA (PMID 37236586)
- [Cadmium Chloride results in increased abundance of Cadmium] which results in increased oxidation of SLC25A10 protein (PMID 30529385)
- [Cadmium Chloride results in increased abundance of Cadmium] which results in increased expression of SLC25A14 mRNA (PMID 37236586)
- [Cadmium Chloride results in increased abundance of Cadmium] which results in decreased expression of SLC25A15 mRNA (PMID 37236586)
- [Cadmium Chloride results in increased abundance of Cadmium] which results in decreased expression of SLC25A19 mRNA (PMID 28111341)
- [Cadmium Chloride results in increased abundance of Cadmium] which results in increased expression of SLC25A23 mRNA (PMID 37236586)
- [Cadmium Chloride results in increased abundance of Cadmium] which affects the expression of SLC25A25 mRNA (PMID 28111341)
- [Cadmium Chloride results in increased abundance of Cadmium] which results in decreased expression of SLC25A25 mRNA (PMID 37236586)
- [Cadmium Chloride results in increased abundance of Cadmium] which results in increased expression of SLC25A28 mRNA (PMID 37236586)
- [Cadmium Chloride results in increased abundance of Cadmium] which results in increased expression of SLC25A29 mRNA (PMID 37325564)
- [Cadmium Chloride results in increased abundance of Cadmium] which results in decreased expression of SLC25A3 mRNA (PMID 37236586)
- [Cadmium Chloride results in increased abundance of Cadmium] which affects the expression of SLC25A32 mRNA (PMID 37236586)
- [Cadmium Chloride results in increased abundance of Cadmium] which results in increased expression of SLC25A36 mRNA (PMID 37236586)
- [Cadmium Chloride results in increased abundance of Cadmium] which results in decreased expression of SLC25A38 mRNA (PMID 37325564)
- [Cadmium Chloride results in increased abundance of Cadmium] which results in decreased expression of SLC25A42 mRNA (PMID 37236586, 37325564)
- [Cadmium Chloride results in increased abundance of Cadmium] which results in decreased expression of SLC25A48 mRNA (PMID 37325564)
- [Cadmium Chloride results in increased abundance of Cadmium] which results in increased expression of SLC25A48 mRNA (PMID 37236586)
- [Cadmium Chloride results in increased abundance of Cadmium] which affects the expression of SLC26A1 mRNA (PMID 28111341)
- [Cadmium Chloride results in increased abundance of Cadmium] which results in increased expression of SLC26A2 mRNA (PMID 37236586)
- [Cadmium Chloride results in increased abundance of Cadmium] which results in increased expression of SLC26A7 mRNA (PMID 37325564)
- [Cadmium Chloride results in increased abundance of Cadmium] which results in decreased expression of SLC27A1 mRNA (PMID 29373603)
- [Cadmium Chloride results in increased abundance of Cadmium] which results in increased expression of SLC27A1 mRNA (PMID 37236586, 38382403)
- [Cadmium Chloride results in increased abundance of Cadmium] which results in increased expression of SLC27A2 mRNA (PMID 38382403)
- [Cadmium Chloride results in increased abundance of Cadmium] which results in increased expression of SLC27A5 mRNA (PMID 37236586)
- [Cadmium Chloride results in increased abundance of Cadmium] which results in increased expression of SLC28A2 mRNA (PMID 37236586)
- [Cadmium Chloride results in increased abundance of Cadmium] which results in decreased expression of SLC2A1 mRNA (PMID 29373603)
- [Cadmium Chloride results in increased abundance of Cadmium] which results in increased expression of SLC2A1 protein (PMID 34481905)
- [Cadmium Chloride results in increased abundance of Cadmium] which results in increased expression of SLC2A3 mRNA (PMID 37325564)
- [Cadmium Chloride results in increased abundance of Cadmium] which results in increased expression of SLC2A5 mRNA (PMID 37236586)
- [Cadmium Chloride results in increased abundance of Cadmium] which results in decreased expression of SLC30A1 mRNA (PMID 37236586)
- [Cadmium Chloride results in increased abundance of Cadmium] which results in increased expression of SLC30A1 mRNA (PMID 37325564)
- Cadmium promotes the reaction [Dietary Fats results in increased expression of SLC30A1 mRNA] (PMID 34875320)
- SLC30A1 protein results in decreased uptake of Cadmium (PMID 19288494)
- [Cadmium Chloride results in increased abundance of Cadmium] which results in decreased expression of SLC30A10 mRNA (PMID 37236586)
- [Cadmium Chloride results in increased abundance of Cadmium] which results in increased expression of SLC30A10 mRNA (PMID 35212737)
- [Cadmium Chloride results in increased abundance of Cadmium] which results in increased expression of SLC30A2 mRNA (PMID 35212737, 37325564)
- [Cadmium Chloride results in increased abundance of Cadmium] which results in decreased expression of SLC30A4 mRNA (PMID 37236586)
- [Cadmium Chloride results in increased abundance of Cadmium] which results in increased expression of SLC35A4 mRNA (PMID 28111341)
- [Cadmium Chloride results in increased abundance of Cadmium] which results in increased expression of SLC35A5 mRNA (PMID 37236586)
- [Cadmium Chloride results in increased abundance of Cadmium] which results in decreased expression of SLC35B1 mRNA (PMID 37236586)
- [Cadmium Chloride results in increased abundance of Cadmium] which results in increased expression of SLC35B2 mRNA (PMID 37236586)
- [Cadmium Chloride results in increased abundance of Cadmium] which results in decreased expression of SLC35B3 mRNA (PMID 37236586)
- [Cadmium Chloride results in increased abundance of Cadmium] which results in increased expression of SLC35D2 mRNA (PMID 37236586)
- [Cadmium Chloride results in increased abundance of Cadmium] which results in decreased expression of SLC35E1 mRNA (PMID 37236586)
- [Tetradecanoylphorbol Acetate co-treated with [Cadmium Chloride results in increased abundance of Cadmium]] affects the expression of SLC35F1 mRNA (PMID 31904401)
- [Cadmium Chloride results in increased abundance of Cadmium] which results in decreased expression of SLC38A2 mRNA (PMID 29373603)
- [Cadmium Chloride results in increased abundance of Cadmium] which results in increased expression of SLC38A4 mRNA (PMID 37236586)
- [Cadmium Chloride results in increased abundance of Cadmium] which results in increased expression of SLC39A10 mRNA (PMID 37325564)
- [Cadmium Chloride results in increased abundance of Cadmium] which results in decreased expression of SLC39A14 mRNA (PMID 33259630)
- [Cadmium Chloride results in increased abundance of Cadmium] which results in increased expression of SLC39A14 mRNA (PMID 35212737)
- Cadmium promotes the reaction [Dietary Fats results in increased expression of SLC39A14 mRNA] (PMID 34875320)
- SLC39A14 protein affects the uptake of and affects the susceptibility to Cadmium (PMID 25294218)
- SLC39A14 protein results in increased import of Cadmium (PMID 22898811)
- [Cadmium Chloride results in increased abundance of Cadmium] which results in increased expression of SLC39A3 mRNA (PMID 37236586)
- Bicarbonates promotes the reaction [SLC39A8 protein results in increased uptake of Cadmium] (PMID 16638970)
- [Cadmium Chloride results in increased abundance of Cadmium] which results in decreased expression of SLC39A8 mRNA (PMID 33259630)
- [Cadmium Chloride results in increased abundance of Cadmium] which results in increased expression of SLC39A8 mRNA (PMID 37325564)
- Cadmium inhibits the reaction [SLC39A8 protein results in increased uptake of Zinc] (PMID 27956349)
- Manganese inhibits the reaction [SLC39A8 protein results in increased uptake of Cadmium] (PMID 16638970)
- Mercury inhibits the reaction [SLC39A8 protein results in increased uptake of Cadmium] (PMID 16638970)
- Potassium Cyanide inhibits the reaction [SLC39A8 protein results in increased uptake of Cadmium] (PMID 16638970)
- SLC39A8 protein affects the susceptibility to Cadmium (PMID 16638970)
- SLC39A8 protein results in increased uptake of Cadmium (PMID 16638970)
- SLC39A8 results in increased susceptibility to Cadmium (PMID 19194888)
- [Cadmium Chloride results in increased abundance of Cadmium] which results in decreased expression of SLC3A1 mRNA (PMID 37236586)
- Acetylcysteine inhibits the reaction [Cadmium results in increased expression of SLC40A1 mRNA] (PMID 20090884)
- [Cadmium Chloride results in increased abundance of Cadmium] which results in decreased expression of SLC40A1 mRNA (PMID 32645461)
- [Cadmium Chloride results in increased abundance of Cadmium] which results in decreased expression of SLC40A1 protein (PMID 32645461)
- Dactinomycin inhibits the reaction [Cadmium results in increased expression of SLC40A1 mRNA] (PMID 20090884)
- [Cadmium Chloride results in increased abundance of Cadmium] which results in decreased expression of SLC41A1 mRNA (PMID 37236586)
- [Cadmium Chloride results in increased abundance of Cadmium] which results in increased expression of SLC43A2 mRNA (PMID 37325564)
- [Cadmium Chloride results in increased abundance of Cadmium] which results in increased expression of SLC44A3 mRNA (PMID 37236586)
- [Cadmium Chloride results in increased abundance of Cadmium] which results in decreased expression of SLC45A3 mRNA (PMID 37236586)
- [Cadmium Chloride results in increased abundance of Cadmium] which results in decreased expression of SLC46A1 mRNA (PMID 32645461)
- [Cadmium Chloride results in increased abundance of Cadmium] which results in decreased expression of SLC46A3 mRNA (PMID 37325564)
- [Cadmium Chloride results in increased abundance of Cadmium] which results in increased expression of SLC46A3 mRNA (PMID 37236586)
- Cadmium inhibits the reaction [SLC47A1 protein results in increased uptake of Metformin] (PMID 27871888)
- Cimetidine inhibits the reaction [SLC47A1 protein results in increased uptake of Cadmium] (PMID 27871888)
- SLC47A1 protein results in increased susceptibility to Cadmium (PMID 27871888)
- SLC47A1 protein results in increased uptake of Cadmium (PMID 27871888)
- [Cadmium Chloride results in increased abundance of Cadmium] which results in increased expression of SLC48A1 mRNA (PMID 37236586)
- [Cadmium Chloride results in increased abundance of Cadmium] which results in increased expression of SLC4A2 mRNA (PMID 37236586)
- [Cadmium Chloride results in increased abundance of Cadmium] which results in increased expression of SLC5A1 mRNA (PMID 37236586)
- Cadmium inhibits the reaction [SP1 protein binds to SLC5A1 promoter] (PMID 15664265)
- [Cadmium Chloride results in increased abundance of Cadmium] which affects the expression of SLC5A3 mRNA (PMID 37236586)
- [Cadmium Chloride results in increased abundance of Cadmium] which results in increased expression of SLC5A6 mRNA (PMID 37236586)
- [Cadmium Chloride results in increased abundance of Cadmium] which results in increased expression of SLC66A1 mRNA (PMID 37236586)
- [Cadmium Chloride results in increased abundance of Cadmium] which results in increased expression of SLC66A2 mRNA (PMID 37236586)
- [Cadmium Chloride results in increased abundance of Cadmium] which results in increased expression of SLC6A19 mRNA (PMID 37325564)
- [Cadmium Chloride results in increased abundance of Cadmium] which results in increased expression of SLC6A2 mRNA (PMID 37325564)
- [Cadmium Chloride results in increased abundance of Cadmium] which results in increased expression of SLC7A7 mRNA (PMID 37236586)
- [Cadmium Chloride results in increased abundance of Cadmium] which results in decreased expression of SLC8A1 mRNA (PMID 37236586)
- [Cadmium Chloride results in increased abundance of Cadmium] which results in increased expression of SLC8B1 mRNA (PMID 37236586)
- [Cadmium Chloride results in increased abundance of Cadmium] which results in decreased expression of SLC9A3R2 mRNA (PMID 37325564)
- [Cadmium co-treated with Arsenic co-treated with Mercury co-treated with Diclofenac co-treated with flumequine] results in decreased expression of SLCO1A1 mRNA (PMID 38945390)
- [Sodium Selenite co-treated with Cadmium co-treated with Arsenic co-treated with Mercury co-treated with Diclofenac co-treated with flumequine] results in decreased expression of SLCO1A1 mRNA (PMID 38945390)
- [Cadmium Chloride results in increased abundance of Cadmium] which results in increased expression of SLCO2A1 mRNA (PMID 37236586)
- [Cadmium Chloride results in increased abundance of Cadmium] which results in increased oxidation of SLCO2A1 protein (PMID 30529385)
- [Cadmium Chloride results in increased abundance of Cadmium] which affects the expression of SLF1 mRNA (PMID 37236586)
- [Cadmium Chloride results in increased abundance of Cadmium] which results in increased expression of SLFN2 mRNA (PMID 37236586)
- [Cadmium Chloride results in increased abundance of Cadmium] which results in increased expression of SLFN8 mRNA (PMID 37236586)
- [Cadmium Chloride results in increased abundance of Cadmium] which results in increased expression of SLIT2 mRNA (PMID 36114956)
- [Cadmium Chloride results in increased abundance of Cadmium] which results in increased expression of SLIT3 mRNA (PMID 36114956)
- [Tetradecanoylphorbol Acetate co-treated with [Cadmium Chloride results in increased abundance of Cadmium]] affects the expression of SLIT3 mRNA (PMID 31904401)
- [Cadmium Chloride results in increased abundance of Cadmium] which results in decreased expression of SLPI mRNA (PMID 37236586)
- [Cadmium Chloride results in increased abundance of Cadmium] which results in decreased expression of SMAD7 mRNA (PMID 37236586, 37325564)
- [Cadmium Chloride results in increased abundance of Cadmium] which results in decreased expression of SMAP2 mRNA (PMID 37236586)
- [Cadmium Chloride results in increased abundance of Cadmium] which results in decreased expression of SMARCA2 mRNA (PMID 37325564)
- [Cadmium Chloride results in increased abundance of Cadmium] which results in increased expression of SMARCA2 mRNA (PMID 28111341, 37236586)
- [Cadmium Chloride results in increased abundance of Cadmium] which results in decreased expression of SMARCA5 mRNA (PMID 37236586)
- [Cadmium Chloride results in increased abundance of Cadmium] which results in decreased expression of SMARCC2 mRNA (PMID 28111341)
- [Cadmium Chloride results in increased abundance of Cadmium] which results in increased expression of SMARCD2 mRNA (PMID 37236586)
- [Cadmium Chloride results in increased abundance of Cadmium] which results in decreased expression of SMARCE1 mRNA (PMID 37236586)
- [Cadmium Chloride results in increased abundance of Cadmium] which results in increased expression of SMC2 mRNA (PMID 37236586)
- Dietary Fats promotes the reaction [Cadmium results in decreased expression of SMC3 mRNA] (PMID 36084736)
- [Cadmium Chloride results in increased abundance of Cadmium] which results in decreased expression of SMC4 mRNA (PMID 37325564)
- [Cadmium Chloride results in increased abundance of Cadmium] which results in increased expression of SMC5 mRNA (PMID 28111341)
- [Cadmium Chloride results in increased abundance of Cadmium] which results in decreased expression of SMC6 mRNA (PMID 37236586)
- [Cadmium Chloride results in increased abundance of Cadmium] which results in increased expression of SMCHD1 mRNA (PMID 37236586)
- [Cadmium Chloride results in increased abundance of Cadmium] which results in decreased expression of SMDT1 mRNA (PMID 37236586)
- [Cadmium Chloride results in increased abundance of Cadmium] which results in increased expression of SMEK2 mRNA (PMID 37325564)
- [Cadmium Chloride results in increased abundance of Cadmium] which results in decreased expression of SMG1 mRNA (PMID 37236586)
- [Cadmium Chloride results in increased abundance of Cadmium] which results in decreased expression of SMIM13 mRNA (PMID 37236586)
- [Cadmium Chloride results in increased abundance of Cadmium] which results in decreased expression of SMIM15 mRNA (PMID 37236586)
- [Cadmium Chloride results in increased abundance of Cadmium] which results in increased expression of SMIM20 mRNA (PMID 37236586)
- [Cadmium Chloride results in increased abundance of Cadmium] which results in increased expression of SMIM29 mRNA (PMID 37236586)
- [Cadmium Chloride results in increased abundance of Cadmium] which results in decreased expression of SMNDC1 mRNA (PMID 37236586)
- [Cadmium Chloride results in increased abundance of Cadmium] which results in decreased expression of SMOC2 mRNA (PMID 37236586)
- [Cadmium Chloride results in increased abundance of Cadmium] which results in increased expression of SMPD3 mRNA (PMID 37236586)
- [Tetradecanoylphorbol Acetate co-treated with [Cadmium Chloride results in increased abundance of Cadmium]] affects the expression of SMPDL3A mRNA (PMID 31904401)
- [Cadmium Chloride results in increased abundance of Cadmium] which results in increased expression of SMU1 mRNA (PMID 37325564)
- [Cadmium Chloride results in increased abundance of Cadmium] which results in increased expression of SMYD3 mRNA (PMID 37236586)
- [Cadmium Chloride results in increased abundance of Cadmium] which affects the expression of SNAP23 mRNA (PMID 37236586)
- [Cadmium Chloride results in increased abundance of Cadmium] which results in decreased expression of SNAPC1 mRNA (PMID 37236586)
- [Cadmium Chloride results in increased abundance of Cadmium] which results in decreased expression of SNHG20 mRNA (PMID 37325564)
- [Cadmium Chloride results in increased abundance of Cadmium] which results in increased expression of SNHG20 mRNA (PMID 37236586)
- [Cadmium Chloride results in increased abundance of Cadmium] which results in increased expression of SNN mRNA (PMID 37236586)
- [Cadmium Chloride results in increased abundance of Cadmium] which results in decreased expression of SNORA28 mRNA (PMID 37236586)
- [Cadmium Chloride results in increased abundance of Cadmium] which results in decreased expression of SNORA70 mRNA (PMID 37236586)
- [Cadmium Chloride results in increased abundance of Cadmium] which results in decreased expression of SNORA81 mRNA (PMID 37236586)
- [Cadmium Chloride results in increased abundance of Cadmium] which results in increased expression of SNORD118 mRNA (PMID 37236586)
- [Cadmium Chloride results in increased abundance of Cadmium] which results in increased expression of SNORD17 mRNA (PMID 37236586)
- [Cadmium Chloride results in increased abundance of Cadmium] which results in decreased expression of SNORD4A mRNA (PMID 37236586)
- [Cadmium Chloride results in increased abundance of Cadmium] which results in increased expression of SNORD72 mRNA (PMID 37236586)
- [Cadmium Chloride results in increased abundance of Cadmium] which results in increased expression of SNRNP25 mRNA (PMID 37325564)
- [Cadmium Chloride results in increased abundance of Cadmium] which results in decreased expression of SNRNP70 mRNA (PMID 37325564)
- [Cadmium Chloride results in increased abundance of Cadmium] which results in increased expression of SNRNP70 mRNA (PMID 37236586)
- [Cadmium Chloride results in increased abundance of Cadmium] which results in decreased expression of SNRPA mRNA (PMID 28111341)
- [Cadmium Chloride results in increased abundance of Cadmium] which results in increased expression of SNRPB2 mRNA (PMID 37325564)
- [Cadmium Chloride results in increased abundance of Cadmium] which results in increased expression of SNRPD1 mRNA (PMID 37236586)
- [Cadmium Chloride results in increased abundance of Cadmium] which results in decreased expression of SNTB2 mRNA (PMID 37236586)
- [Cadmium Chloride results in increased abundance of Cadmium] which affects the expression of SNX10 mRNA (PMID 37236586)
- [Cadmium Chloride results in increased abundance of Cadmium] which results in increased expression of SNX15 mRNA (PMID 37236586)
- [Cadmium Chloride results in increased abundance of Cadmium] which results in increased expression of SNX17 mRNA (PMID 28111341)
- [Cadmium Chloride results in increased abundance of Cadmium] which results in increased expression of SNX18 mRNA (PMID 37236586)
- [Cadmium Chloride results in increased abundance of Cadmium] which results in decreased expression of SNX21 mRNA (PMID 37236586)
- [Cadmium Chloride results in increased abundance of Cadmium] which results in decreased expression of SNX24 mRNA (PMID 37236586)
- [Cadmium Chloride results in increased abundance of Cadmium] which results in decreased expression of SNX29 mRNA (PMID 37325564)
- [Cadmium Chloride results in increased abundance of Cadmium] which results in decreased expression of SNX8 mRNA (PMID 37236586)
- [Cadmium Chloride results in increased abundance of Cadmium] which results in decreased expression of SOAT1 mRNA (PMID 37236586)
- [Cadmium Chloride results in increased abundance of Cadmium] which results in increased expression of SOAT2 mRNA (PMID 37236586)
- [Cadmium Chloride results in increased abundance of Cadmium] which results in increased expression of SOCS1 mRNA (PMID 28111341)
- [Cadmium Chloride results in increased abundance of Cadmium] which results in decreased expression of SOCS4 mRNA (PMID 37236586)
- [Cadmium Chloride results in increased abundance of Cadmium] which results in decreased expression of SOCS6 mRNA (PMID 37236586)
- Acetylcysteine inhibits the reaction [Cadmium results in increased expression of SOD1 protein] (PMID 29111403)
- [Cadmium Chloride results in increased abundance of Cadmium] which results in decreased expression of SOD1 mRNA (PMID 37236586)
- [Cadmium co-treated with Arsenic co-treated with Mercury co-treated with Diclofenac co-treated with flumequine] results in decreased expression of SOD1 mRNA (PMID 38945390)
- SOD1 protein inhibits the reaction [Cadmium results in increased phosphorylation of STK11 protein] (PMID 21767558)
- Sodium Selenite promotes the reaction [[Cadmium co-treated with Arsenic co-treated with Mercury co-treated with Diclofenac co-treated with flumequine] results in decreased expression of SOD1 mRNA] (PMID 38945390)
- Acetylcysteine inhibits the reaction [Cadmium results in increased expression of SOD2 protein] (PMID 29111403, 31521246)
- [Cadmium Chloride results in increased abundance of Cadmium] which results in increased expression of SOD2 protein (PMID 35870590)
- Resveratrol inhibits the reaction [Cadmium results in decreased expression of SOD2 protein] (PMID 28286268)
- SOD2 protein inhibits the reaction [Cadmium results in increased phosphorylation of STK11 protein] (PMID 21767558)
- [Cadmium Chloride results in increased abundance of Cadmium] which results in increased expression of SON mRNA (PMID 28111341)
- [Cadmium Chloride results in increased abundance of Cadmium] which results in increased expression of SORBS1 mRNA (PMID 38382403)
- [Cadmium Chloride results in increased abundance of Cadmium] which results in increased expression of SORBS2 mRNA (PMID 37236586)
- [Cadmium Chloride results in increased abundance of Cadmium] which results in decreased expression of SORBS3 mRNA (PMID 37236586)
- [Cadmium Chloride results in increased abundance of Cadmium] which results in increased expression of SORD mRNA (PMID 37236586)
- [Tetradecanoylphorbol Acetate co-treated with [Cadmium Chloride results in increased abundance of Cadmium]] affects the expression of SORL1 mRNA (PMID 31904401)
- [Cadmium Chloride results in increased abundance of Cadmium] which results in decreased expression of SOS1 mRNA (PMID 37236586)
- [Cadmium Chloride results in increased abundance of Cadmium] which results in increased expression of SOS2 mRNA (PMID 37236586)
- [Cadmium Chloride results in increased abundance of Cadmium] which results in decreased expression of SOWAHC mRNA (PMID 37236586)
- [Cadmium Chloride results in increased abundance of Cadmium] which results in increased expression of SOX18 mRNA (PMID 37236586)
- [Cadmium Chloride results in increased abundance of Cadmium] which results in increased expression of SOX6 mRNA (PMID 37236586)
- [Cadmium Chloride results in increased abundance of Cadmium] which results in decreased expression of SP1 mRNA (PMID 37236586)
- [Cadmium Chloride results in increased abundance of Cadmium] which results in increased expression of SP100 mRNA (PMID 37236586)
- [Tetradecanoylphorbol Acetate co-treated with [Cadmium Chloride results in increased abundance of Cadmium]] affects the expression of SP110 mRNA (PMID 31904401)
- [Cadmium Chloride results in increased abundance of Cadmium] which results in decreased expression of SP3 mRNA (PMID 37236586)
- [Cadmium Chloride results in increased abundance of Cadmium] which results in decreased expression of SPACA6 mRNA (PMID 37325564)
- [Cadmium Chloride results in increased abundance of Cadmium] which results in increased expression of SPACA6 mRNA (PMID 37236586)
- [Cadmium Chloride results in increased abundance of Cadmium] which results in decreased expression of SPARCL1 mRNA (PMID 37325564)
- [Cadmium Chloride results in increased abundance of Cadmium] which results in decreased expression of SPART mRNA (PMID 37236586)
- [Cadmium Chloride results in increased abundance of Cadmium] which results in decreased expression of SPATA13 mRNA (PMID 37236586)
